insulin r
Organism: Homo sapiens
Source: HPMR, functional category of intercellular communication
Parent category: receptor

Members (2):
- IGF1R, INSRR